Ortholog: beta-ring hydroxylase
KEGG ortholog K15747
Symbol: LUT5, CYP97A3
EC: 1.14.-.-

## Reactions catalysed
  alpha-Carotene + 2 Reduced ferredoxin + H+ + Oxygen <=> Zeinoxanthin + 2 Oxidized ferredoxin + H2O (R07530)
  beta-Carotene + 2 Reduced ferredoxin + H+ + Oxygen <=> beta-Cryptoxanthin + 2 Oxidized ferredoxin + H2O (R07558)
  beta-Cryptoxanthin + 2 Reduced ferredoxin + H+ + Oxygen <=> Zeaxanthin + 2 Oxidized ferredoxin + H2O (R07559)

## Pathways
  Carotenoid biosynthesis (map00906)
  Metabolic pathways (map01100)
  Biosynthesis of secondary metabolites (map01110)

## Modules
  Lutein biosynthesis, plants, lycopene => lutein (M01040)
  Zeaxanthin biosynthesis, lycopene => beta-carotene => zeaxanthin (M01045)

## Functional classification
  KEGG Orthology (KO) > Brite Hierarchies > Protein families: metabolism > Cytochrome P450
  Cytochrome P450 > Cytochrome P450, plant type > CYP97 family

## Genes in model organisms
  Arabidopsis thaliana (thale cress): CYP97A3
  Oryza sativa japonica (Japanese rice): 4331152

## Cross-references
  GO: 0010291

## References
  Kim J and DellaPenna D. Defining the primary route for lutein synthesis in plants: the role of Arabidopsis carotenoid beta-ring hydroxylase CYP97A3. Proc Natl Acad Sci U S A 103:3474-9 (2006) doi:10.1073/pnas.0511207103
